PORCN: pathway-derived functional interactions
Reactome functional interaction network. Organism: Homo sapiens.

- PORCN acts on [catalysis] WNT1, WNT3, WNT3A, WNT4, WNT5A, WNT5B, WNT6, WNT7A, WNT7B.